Pathway figure: Schematic illustration of NOTCH3 signaling pathway involvement in the pathogenesis of CADASIL
Paper: Signaling pathways and molecular mechanisms involved in the onset and progression of cerebral autosomal dominant arteriopathy with subcortical infarcts and leukoencephalopathy (CADASIL); a focus on Notch3 signaling. Parasta Heidari, et al. J Headache Pain. 2025;26(1). PMC12042419, F4
Automatic matches of the figure's words to Homo sapiens gene names (unchecked): ADAM10, NOTCH3, RHOA, RHO, MAML1, RBPJ

Caption: A schematic illustration of NOTCH3 signaling pathway involvement in the pathogenesis of CADASIL. NOTCH3 receptor is affected by a complex processing, including cleavage and activation steps. In the absence of NOTCH3 mutations, NOTCH3 receptor binds to its ligand. Ligand binding results in the engulfment of N3 TMIC through the clathrin-dependent endocytosis. The N3ICD will then be cleaved by γ-secretase to be transferred into the nucleus to trigger the subsequent activation of NOTCH3 target genes. In the absence of NOCTH3, RhoA is downregulated, leading to the suppression of Rho kinase, which in turn decreases myosin phosphorylation. Contrarily, once the receptor, especially its extracellular domain is mutated (p.Cys428Ser and p.Cys455 Arg), the mentioned process is disrupted, affecting the ligand binding, and thus signal transduction mechanism. GOM deposition in the basement membrane involves the accumulation of NOTCH3.ECD (N3ECD) multimers. The mutant NOTCH3 triggers the generation of these multimers, contributing to their intracellular (N3ICD) aggregation. When the removal process of these aggregates is impaired, ER stress, cell death, and abnormal vascular smooth muscle cell (VSMC) growth will be developed. GOM may also disrupt VSMC function, potentially affecting intramural periarterial drainage and contributing to white-matter degeneration. NOTCH3 signaling interacts with TGF-β via LTBP- 1 in GOM and RhoA to regulate vascular tone, driving CADASIL pathology [9, 100]
